Altered gene expression during pressure overload hypertrophy
NEW DIRECTIONS IN BASIC RESEARCH IN HYPERTROPHY AND HEART FAILURE: RELEVANCE FOR PEDIATRIC CARDIOLOGY. Daniel Bernstein, et al. Prog Pediatr Cardiol. ;32(1):5-9. PMC3171751, Figure 3

Pathway analysis of altered gene expression during pressure overload hypertrophy. This type of analysis examines groups of genes which are altered during a particular cardiovascular stressor. If multiple components of a signaling pathway are all up- or down-regulated in concert, the liklihood that pathway plays an important role in pathophysiology is enhanced. (Data courtesy of Dr. Sushma Reddy).

Candidate Homo sapiens genes, from OCR of the figure and alias matching: ABCB11, CDC27, BATF, FAS, VRK1, STAT3, COL1A1, LPP, MCM4, IK, CPB2, MAP3K8, PLAG1, GDF15, DEDD, ATP2A2, IER3, MAPK12, GNAL, JUN, EBI3, OXT, VAMP4, CHKA, CRHR2, TAF4B
